Reaction: L-histidine (MNXM1107769) [side 1] + L-glutamine (MNXM37) [side 2] = L-histidine (MNXM1107769) [side 2] + L-glutamine (MNXM37) [side 1]
Mass and charge balanced. Transport between compartments.
Compounds:
- L-histidine (MNXM1107769; chebi:57595), C6H9N3O2, charge 0, SMILES [NH3+][C@@H](CC1=CNC=N1)C(=O)[O-]
- L-glutamine (MNXM37; chebi:58359), C5H10N2O3, charge 0, SMILES NC(=O)CC[C@H]([NH3+])C(=O)[O-]

The same reaction in each source database:
- BiGG: L-Histidine [cytosol] + L-Glutamine [extracellular] = L-Glutamine [cytosol] + L-Histidine [extracellular]
- VMH: L-glutamine [cytosol] + L-histidine [extracellular] => L-glutamine [extracellular] + L-histidine [cytosol]

Names: Amino Acid-Polyamine-Organocation (APC)
EC numbers: 2.A.3.8.15
Source identifiers: BiGG r2042, VMH r2042
MetaNetX MNXR105951
